A KEGG ortholog group

Reactions catalysed
Acetaldehyde + CoA + NAD+ <=> Acetyl-CoA + NADH + H+ (R00228)
Butanal + CoA + NAD+ <=> Butanoyl-CoA + NADH + H+ (R01172)
Propanal + NAD+ + CoA <=> Propanoyl-CoA + NADH + H+ (R09097)

Pathways
Benzoate degradation (map00362)
Pyruvate metabolism (map00620)
Dioxin degradation (map00621)
Xylene degradation (map00622)
Butanoate metabolism (map00650)
Steroid degradation (map00984)
Metabolic pathways (map01100)
Microbial metabolism in diverse environments (map01120)
Degradation of aromatic compounds (map01220)

Modules
Catechol meta-cleavage, catechol => acetyl-CoA / 4-methylcatechol => propanoyl-CoA (M00569)

Functional classification
Enzymes > 1. Oxidoreductases > 1.2  Acting on the aldehyde or oxo group of donors > 1.2.1  With NAD+ or NADP+ as acceptor > 1.2.1.10  acetaldehyde dehydrogenase (acetylating)
Enzymes > 1. Oxidoreductases > 1.2  Acting on the aldehyde or oxo group of donors > 1.2.1  With NAD+ or NADP+ as acceptor > 1.2.1.87  propanal dehydrogenase (CoA-propanoylating)
Dioxygenases [br01602.html] > Dioxygenases in aromatic ring cleavage

The ortholog described above: acetaldehyde/propanal dehydrogenase
KEGG ortholog K18366
Symbol: bphJ, xylQ, nahO, tesF
EC: 1.2.1.10, 1.2.1.87

Cross-references
COG: COG4569
GO: 0008774

References
Horinouchi M et al. Identification of 9,17-dioxo-1,2,3,4,10,19-hexanorandrostan-5-oic acid, 4-hydroxy-2-oxohexanoic acid, and 2-hydroxyhexa-2,4-dienoic acid and related enzymes involved in testosterone degradation in Comamonas testosteroni TA441. Appl Environ Microbiol 71:5275-81 (2005) doi:10.1128/AEM.71.9.5275-5281.2005
